gabra1 (ZFIN:ZDB-GENE-061013-194)
GO-CAM causal activity model. Organism: Danio rerio.

Annotated activities:
- gabra1 acts causally upstream of or within protein heterotrimerization [direct assay: PMID 30580138]
Other statements:
- gabra1 (contributes to GABA-gated chloride ion channel activity) [direct assay: PMID 30580138]